MYB61 regulon
Arabidopsis thaliana, AGRIS AtRegNet

Regulator gene: AT1G09540, myb domain protein 61

Activated targets (3):
- AT4G26220, S-adenosyl-L-methionine-dependent methyltransferases superfamily protein: direct, Romano et al. 2012, PMID 22708996
- KNAT7 (AT1G62990), homeobox knotted-like protein: direct, Romano et al. 2012, PMID 22708996
- AT2G45220, Plant invertase/pectin methylesterase inhibitor superfamily: direct, Romano et al. 2012, PMID 22708996
